Curated chemical-gene interactions, Comparative Toxicogenomics Database
Organism: Mus musculus

Interactions in context:
- AOC3 protein results in decreased amination of the compound (PMID 15128865)
- mofegiline inhibits the reaction [AOC3 protein results in decreased amination of the compound] (PMID 15128865)
- the compound inhibits the reaction [Tobacco Smoke Pollution results in decreased expression of IFNAR1 protein] (PMID 18722370)
- KCNA6 protein affects the susceptibility to the compound (PMID 15100162)
- the compound inhibits the reaction [Botulinum Toxins, Type A results in increased cleavage of SNAP25 protein] (PMID 11181932)

Compound: methylamine (MeSH C027451)
